ZNF764: pathway-derived functional interactions
Reactome functional interaction network. Organism: Homo sapiens.

ZNF764 is acted on by [expression control] YY1.